pou4f1 (ZFIN:ZDB-GENE-000523-2)
Organism: Danio rerio
Type: Gene Ontology causal activity model

Annotated activities:
- pou4f1 acts causally upstream of or within heart development [genetic interaction: PMID 28594399]